Organism: Homo sapiens
Source: PhosphoSitePlus regulatory sites

Modified sites with a known effect (1):
- S283 phosphorylation: RSVPEPLsPVSSLQA | function: protein degradation | PMID 16027724

Protein: CDX2 (caudal type homeobox 2)
Protein type: DNA-binding; Transcription factor
UniProt: Q99626
